Mechanism diagram of berberine acting on tuft cells to relieve colitis
Berberine ameliorates dextran sulfate sodium -induced colitis through tuft cells and bitter taste signalling. Yuxuan Yang, et al. BMC Biol. 2024;22(NA). PMC11610372, F7

Mechanism diagram of berberine acting on tuft cells to relieve colitis. During the development of colitis, gut barrier injury is accompanied by an increase in Th1/17 cells as well as a plethora of pro-inflammatory cytokines. Concurrent administration of berberine activates the bitter taste signaling pathway, thereby enhancing tuft cell functionality in regulating type 2 immune response and suppressing inflammation in the colon

Automatic matches of the figure's words to Homo sapiens gene names (unchecked): IL25, CAT, TRPM5
